EC 6.3.2.9: UDP-N-acetylmuramoyl-L-alanine--D-glutamate ligase (part 2 of 2)

Other names: D-glutamate-adding enzyme; D-glutamate ligase; MurD synthetase; UDP-Mur-NAC-L-Ala:D-Glu ligase; UDP-N-acetylmuramoylalanine--D-glutamate ligase; UDP-N-acetylmuramoyl-L-alanyl-D-glutamate synthetase; uridine diphospho-N-acetylmuramoylalanyl-D-glutamate synthetase
Class: Ligases (EC 6.-.-.-) > Forming carbon-nitrogen bonds (EC 6.3.-.-) > Acid--amino-acid ligases (peptide synthases) (EC 6.3.2.-)
Reaction catalysed:
- UDP-N-acetyl-alpha-D-muramoyl-L-alanine + D-glutamate + ATP = UDP-N-acetyl-alpha-D-muramoyl-L-alanyl-D-glutamate + ADP + phosphate + H(+)
Rhea reactions: UDP-N-acetyl-alpha-D-muramoyl-L-alanine + D-glutamate + ATP = UDP-N-acetyl-alpha-D-muramoyl-L-alanyl-D-glutamate + ADP + phosphate + H(+) (RHEA:16429)
Comments:
- Involved in the synthesis of a cell-wall peptide in bacteria.
Cofactors recorded on its proteins: Mg(2+) (1)
Pathways recorded on its proteins:
- Cell wall biogenesis; peptidoglycan biosynthesis (475)

- Lactococcus lactis subsp. cremoris (strain MG1363): murD (A2RJQ3)
- Lactococcus lactis subsp. cremoris (strain SK11): murD (Q02XX9)
- Lactococcus lactis subsp. lactis (strain IL1403) (Streptococcus lactis): murD (Q9CF91)
- Latilactobacillus sakei subsp. sakei (strain 23K) (Lactobacillus sakei subsp. sakei): murD (Q38XM9)
- Lawsonia intracellularis (strain PHE/MN1-00): murD (Q1MPC1)
- Legionella pneumophila (strain Lens): murD (Q5WTI5)
- Legionella pneumophila (strain Paris): murD (Q5X1S4)
- Legionella pneumophila subsp. pneumophila (strain Philadelphia 1 / ATCC 33152 / DSM 7513): murD (Q5ZSA3)
- Leifsonia xyli subsp. xyli (strain CTCB07): murD (Q6AE62)
- Leptospira borgpetersenii serovar Hardjo-bovis (strain JB197): murD (Q04UG6)
- Leptospira borgpetersenii serovar Hardjo-bovis (strain L550): murD (Q04Z09)
- Leptospira interrogans serogroup Icterohaemorrhagiae serovar Lai (strain 56601): murD (Q8F7V4)
- Leptospira interrogans serogroup Icterohaemorrhagiae serovar copenhageni (strain Fiocruz L1-130): murD (Q72NP4)
- Leuconostoc citreum (strain KM20): murD (B1MXV9)
- Leuconostoc mesenteroides subsp. mesenteroides (strain ATCC 8293 / DSM 20343 / BCRC 11652 / CCM 1803 / JCM 6124 / NCDO 523 / NBRC 100496 / NCIMB 8023 / NCTC 12954 / NRRL B-1118 / 37Y): murD (Q03W34)
- Ligilactobacillus salivarius (strain UCC118) (Lactobacillus salivarius): murD (Q1WT99)
- Limosilactobacillus fermentum (strain NBRC 3956 / LMG 18251) (Lactobacillus fermentum): murD (B2GB77)
- Limosilactobacillus reuteri (strain DSM 20016) (Lactobacillus reuteri): murD (A5VJ32)
- Limosilactobacillus reuteri subsp. reuteri (strain JCM 1112) (Lactobacillus reuteri): murD (B2G6K4)
- Listeria innocua serovar 6a (strain ATCC BAA-680 / CLIP 11262): murD (Q929Y1)
- Listeria monocytogenes serotype 4b (strain F2365): murD (Q71XX7)
- Listeria monocytogenes serovar 1/2a (strain ATCC BAA-679 / EGD-e): murD (Q8Y5M1)
- Macrococcoides caseolyticum (strain JCSC5402) (Macrococcus caseolyticus): murD (B9EB51)
- Mannheimia succiniciproducens (strain KCTC 0769BP / MBEL55E): murD (Q65RY4)
- Marinobacter nauticus (strain ATCC 700491 / DSM 11845 / VT8) (Marinobacter aquaeolei): murD (A1U3G0)
- Mesorhizobium japonicum (strain LMG 29417 / CECT 9101 / MAFF 303099) (Mesorhizobium loti (strain MAFF 303099)): murD (Q98KB1)
- Methylobacillus flagellatus (strain ATCC 51484 / DSM 6875 / VKM B-1610 / KT): murD (Q1GYZ9)
- Methylococcus capsulatus (strain ATCC 33009 / NCIMB 11132 / Bath): murD (Q604V5)
- Microcystis aeruginosa (strain NIES-843 / IAM M-2473): murD (B0JRM9)
- Moorella thermoacetica (strain ATCC 39073 / JCM 9320): murD (Q2RK81)
- Mycobacterium avium (strain 104): murD (A0QF50)
- Mycobacterium bovis (strain ATCC BAA-935 / AF2122/97): murD (Q7VEP7)
- Mycobacterium bovis (strain BCG / Pasteur 1173P2): murD (A1KKJ8)
- Mycobacterium bovis (strain BCG / Tokyo 172 / ATCC 35737 / TMC 1019): murD (C1AQ71)
- Mycobacterium leprae (strain Br4923): murD (B8ZQP8)
- Mycobacterium leprae (strain TN): murD (P57995)
- Mycobacterium tuberculosis (strain ATCC 25177 / H37Ra): murD (A5U4I2)
- Mycobacterium tuberculosis (strain ATCC 25618 / H37Rv): murD (P9WJL5)
- Mycobacterium tuberculosis (strain CDC 1551 / Oshkosh): murD (P9WJL4)
- Mycolicibacterium paratuberculosis (strain ATCC BAA-968 / K-10) (Mycobacterium paratuberculosis): murD (Q73YQ6)
- Mycolicibacterium smegmatis (strain ATCC 700084 / mc(2)155) (Mycobacterium smegmatis): murD (A0R018)
- Mycolicibacterium vanbaalenii (strain DSM 7251 / JCM 13017 / BCRC 16820 / KCTC 9966 / NRRL B-24157 / PYR-1) (Mycobacterium vanbaalenii): murD (A1TAX0)
- Myxococcus xanthus (strain DK1622): murD (Q1D0S8)
- Natranaerobius thermophilus (strain ATCC BAA-1301 / DSM 18059 / JW/NM-WN-LF): murD (B2A2H0)
- Neisseria gonorrhoeae (strain ATCC 700825 / FA 1090): murD (Q5F6L6)
- Neisseria gonorrhoeae (strain NCCP11945): murD (B4RQC7)
- Neisseria meningitidis serogroup A / serotype 4A (strain DSM 15465 / Z2491): murD (Q9JSZ5)
- Neisseria meningitidis serogroup B (strain ATCC BAA-335 / MC58): murD (Q9K0Y4)
- Neisseria meningitidis serogroup C (strain 053442): murD (A9M2H5)
- Neisseria meningitidis serogroup C / serotype 2a (strain ATCC 700532 / DSM 15464 / FAM18): murD (A1KVL5)
- Nitratidesulfovibrio vulgaris (strain ATCC 29579 / DSM 644 / CCUG 34227 / NCIMB 8303 / VKM B-1760 / Hildenborough) (Desulfovibrio vulgaris): murD (Q728U6)
- Nitratidesulfovibrio vulgaris (strain DP4) (Desulfovibrio vulgaris): murD (A1VBE6)
- Nitratidesulfovibrio vulgaris (strain DSM 19637 / Miyazaki F) (Desulfovibrio vulgaris): murD (B8DP81)
- Nitrobacter hamburgensis (strain DSM 10229 / NCIMB 13809 / X14): murD (Q1QNU5)
- Nitrobacter winogradskyi (strain ATCC 25391 / DSM 10237 / CIP 104748 / NCIMB 11846 / Nb-255): murD (Q3STT0)
- Nitrosococcus oceani (strain ATCC 19707 / BCRC 17464 / JCM 30415 / NCIMB 11848 / C-107): murD (Q3J787)
- Nitrosomonas europaea (strain ATCC 19718 / CIP 103999 / KCTC 2705 / NBRC 14298): murD (Q82VS5)
- Nitrosomonas eutropha (strain DSM 101675 / C91 / Nm57): murD (Q0AJD9)
- Nitrosospira multiformis (strain ATCC 25196 / NCIMB 11849 / C 71): murD (Q2Y636)
- Nocardia farcinica (strain IFM 10152): murD (Q5YYY1)
- Nostoc punctiforme (strain ATCC 29133 / PCC 73102): murD (B2J6I3)
- Nostoc sp. (strain PCC 7120 / SAG 25.82 / UTEX 2576): murD (Q8YPS9)
- Novosphingobium aromaticivorans (strain ATCC 700278 / DSM 12444 / CCUG 56034 / CIP 105152 / NBRC 16084 / F199): murD (Q2G997)
- Oceanobacillus iheyensis (strain DSM 14371 / CIP 107618 / JCM 11309 / KCTC 3954 / HTE831): murD (Q8ER50)
- Oenococcus oeni (strain ATCC BAA-331 / PSU-1): murD (Q04ES9)
- Oleidesulfovibrio alaskensis (strain ATCC BAA-1058 / DSM 17464 / G20) (Desulfovibrio alaskensis): murD (Q313Q5)
- Paraburkholderia phymatum (strain DSM 17167 / CIP 108236 / LMG 21445 / STM815) (Burkholderia phymatum): murD (B2JHG2)
- Paraburkholderia phytofirmans (strain DSM 17436 / LMG 22146 / PsJN) (Burkholderia phytofirmans): murD (B2SYX8)
- Paraburkholderia xenovorans (strain LB400): murD (Q13TZ0)
- Paracoccus denitrificans (strain Pd 1222): murD (A1AZK7)
- Paramagnetospirillum magneticum (strain ATCC 700264 / AMB-1) (Magnetospirillum magneticum): murD (Q2W0H5)
- Parasynechococcus marenigrum (strain WH8102): murD (Q7U8T1)
- Pasteurella multocida (strain Pm70): murD (Q9CPB0)
- Pectobacterium atrosepticum (strain SCRI 1043 / ATCC BAA-672) (Erwinia carotovora subsp. atroseptica): murD (Q6D0I1)
- Pediococcus pentosaceus (strain ATCC 25745 / CCUG 21536 / LMG 10740 / 183-1w): murD (Q03EY1)
- Pelobacter propionicus (strain DSM 2379 / NBRC 103807 / OttBd1): murD (A1AU63)
- Pelodictyon phaeoclathratiforme (strain DSM 5477 / BU-1): murD (B4SHE6)
- Pelotomaculum thermopropionicum (strain DSM 13744 / JCM 10971 / SI): murD (A5D147)
- Petrotoga mobilis (strain DSM 10674 / SJ95): murD (A9BGS7)
- Phenylobacterium zucineum (strain HLK1): murD (B4RFS2)
- Photobacterium profundum (strain SS9): murD (Q6LMF4)
- Photorhabdus laumondii subsp. laumondii (strain DSM 15139 / CIP 105565 / TT01) (Photorhabdus luminescens subsp. laumondii): murD (Q7N145)
- Polaromonas sp. (strain JS666 / ATCC BAA-500): murD (Q12EL7)
- Porphyromonas gingivalis (strain ATCC 33277 / DSM 20709 / CIP 103683 / JCM 12257 / NCTC 11834 / 2561): murD (B2RIE9)
- Porphyromonas gingivalis (strain ATCC BAA-308 / W83): murD (Q7MWM5)
- Prochlorococcus marinus (strain MIT 9312): murD (Q319C4)
- Prochlorococcus marinus (strain MIT 9313): murD (Q7V5V5)
- Prochlorococcus marinus (strain MIT 9515): murD (A2BY75)
- Prochlorococcus marinus (strain NATL2A): murD (Q46JA8)
- Prochlorococcus marinus (strain SARG / CCMP1375 / SS120): murD (Q7VAM1)
- Prochlorococcus marinus subsp. pastoris (strain CCMP1986 / NIES-2087 / MED4): murD (Q7V0A5)
- Protochlamydia amoebophila (strain UWE25): murD (Q6MBS4)
- Pseudoalteromonas translucida (strain TAC 125): murD (Q3IG02)
- Pseudomonas aeruginosa (strain ATCC 15692 / DSM 22644 / CIP 104116 / JCM 14847 / LMG 12228 / 1C / PRS 101 / PAO1): murD (Q9HVZ9)
- Pseudomonas fluorescens (strain ATCC BAA-477 / NRRL B-23932 / Pf-5): murD (Q4K6J1)
- Pseudomonas fluorescens (strain Pf0-1): murD (Q3K742)
- Pseudomonas putida (strain ATCC 47054 / DSM 6125 / CFBP 8728 / NCIMB 11950 / KT2440): murD (Q88N78)
- Pseudomonas savastanoi pv. phaseolicola (strain 1448A / Race 6) (Pseudomonas syringae pv. phaseolicola (strain 1448A / Race 6)): murD (Q48EF6)
- Pseudomonas syringae pv. syringae (strain B728a): murD (Q4ZNY8)
- Pseudomonas syringae pv. tomato (strain ATCC BAA-871 / DC3000): murD (Q87WY3)
- Pseudothermotoga lettingae (strain ATCC BAA-301 / DSM 14385 / NBRC 107922 / TMO) (Thermotoga lettingae): murD (A8F4W9)
- Psychrobacter arcticus (strain DSM 17307 / VKM B-2377 / 273-4): murD (Q4FQ21)
- Psychrobacter cryohalolentis (strain ATCC BAA-1226 / DSM 17306 / VKM B-2378 / K5): murD (Q1Q883)
- Ralstonia nicotianae (strain ATCC BAA-1114 / GMI1000) (Ralstonia solanacearum): murD (Q8XVI5)
- Rhizobium etli (strain ATCC 51251 / DSM 11541 / JCM 21823 / NBRC 15573 / CFN 42): murD (Q2K6B9)
- Rhizobium johnstonii (strain DSM 114642 / LMG 32736 / 3841) (Rhizobium leguminosarum bv. viciae): murD (Q1ME31)
- Rhizobium meliloti (strain 1021) (Ensifer meliloti) (Sinorhizobium meliloti): murD (Q52953)
- Rhodococcus jostii (strain RHA1): murD (Q0SHR9)
- Rhodopseudomonas palustris (strain ATCC BAA-98 / CGA009): murD (Q6N409)
- Rhodopseudomonas palustris (strain BisB18): murD (Q216E0)
- Rhodopseudomonas palustris (strain HaA2): murD (Q2IYL0)
- Rhodospirillum rubrum (strain ATCC 11170 / ATH 1.1.1 / DSM 467 / LMG 4362 / NCIMB 8255 / S1): murD (Q2RVU2)
- Rickettsia bellii (strain RML369-C): murD (Q1RI52)
- Rickettsia conorii (strain ATCC VR-613 / Malish 7): murD (Q92I60)
- Rickettsia felis (strain ATCC VR-1525 / URRWXCal2) (Rickettsia azadi): murD (Q4ULT8)
- Rickettsia prowazekii (strain Madrid E): murD (Q9ZDC2)
- Rickettsia typhi (strain ATCC VR-144 / Wilmington): murD (Q68WW9)
- Rippkaea orientalis (strain PCC 8801 / RF-1) (Cyanothece sp. (strain PCC 8801)): murD (B7K318)
- Roseiflexus castenholzii (strain DSM 13941 / HLO8): murD (A7NI97)
- Roseiflexus sp. (strain RS-1): murD (A5UZT4)
- Roseobacter denitrificans (strain ATCC 33942 / OCh 114) (Erythrobacter sp. (strain OCh 114)) (Roseobacter denitrificans): murD (Q163I6)
- Rubrobacter xylanophilus (strain DSM 9941 / JCM 11954 / NBRC 16129 / PRD-1): murD (Q1AVX1)
- Ruegeria pomeroyi (strain ATCC 700808 / DSM 15171 / DSS-3) (Silicibacter pomeroyi): murD (Q5LU71)
- Ruegeria sp. (strain TM1040) (Silicibacter sp.): murD (Q1GIV4)
- Ruminiclostridium cellulolyticum (strain ATCC 35319 / DSM 5812 / JCM 6584 / H10) (Clostridium cellulolyticum): murD (B8I2T4)
- Saccharophagus degradans (strain 2-40 / ATCC 43961 / DSM 17024): murD (Q21MH1)
- Salinibacter ruber (strain DSM 13855 / M31): murD (Q2S530)
- Salmonella choleraesuis (strain SC-B67): murD (Q57TD2)
- Salmonella paratyphi A (strain ATCC 9150 / SARB42): murD (Q5PDC2)
- Salmonella typhi: murD (Q8Z9H0)
- Salmonella typhimurium (strain LT2 / SGSC1412 / ATCC 700720): murD (Q8ZRU4)
- Shewanella oneidensis (strain ATCC 700550 / JCM 31522 / CIP 106686 / LMG 19005 / NCIMB 14063 / MR-1): murD (Q8E9P6)
- Shewanella violacea (strain JCM 10179 / CIP 106290 / LMG 19151 / DSS12): murD (Q9F1N2)
- Shigella boydii serotype 4 (strain Sb227): murD (Q326E7)
- Shigella dysenteriae serotype 1 (strain Sd197): murD (Q32K04)
- Shigella flexneri: murD (Q83MF9)
- Shigella sonnei (strain Ss046): murD (Q3Z5S1)
- Shouchella clausii (strain KSM-K16) (Alkalihalobacillus clausii): murD (Q5WFG8)
- Sodalis glossinidius (strain morsitans): murD (Q2NVV3)
- Solibacter usitatus (strain Ellin6076): murD (Q01Q46)
- Sphingopyxis alaskensis (strain DSM 13593 / LMG 18877 / RB2256) (Sphingomonas alaskensis): murD (Q1GRX7)
- Staphylococcus aureus: murD (P0A091)
- Staphylococcus aureus (strain COL): murD (Q5HGP8)
- Staphylococcus aureus (strain JH1): murD (A6U103)
- Staphylococcus aureus (strain JH9): murD (A5IS69)
- Staphylococcus aureus (strain MRSA252): murD (Q6GHQ2)
- Staphylococcus aureus (strain MSSA476): murD (Q6GA29)
- Staphylococcus aureus (strain MW2): murD (Q8NX35)
- Staphylococcus aureus (strain Mu3 / ATCC 700698): murD (A7X1C4)
- Staphylococcus aureus (strain Mu50 / ATCC 700699): murD (P0A089)
- Staphylococcus aureus (strain N315): murD (P0A090)
- Staphylococcus aureus (strain NCTC 8325 / PS 47): murD (Q2FZ92)
- Staphylococcus aureus (strain Newman): murD (A6QG83)
- Staphylococcus aureus (strain USA300 / TCH1516): murD (A8Z3M4)
- Staphylococcus aureus (strain USA300): murD (Q2FHQ4)
- Staphylococcus aureus (strain bovine RF122 / ET3-1): murD (Q2YXD9)
- Staphylococcus carnosus (strain TM300): murD (B9DPR3)
- Staphylococcus epidermidis (strain ATCC 12228 / FDA PCI 1200): murD (Q8CSX6)
- Staphylococcus epidermidis (strain ATCC 35984 / DSM 28319 / BCRC 17069 / CCUG 31568 / BM 3577 / RP62A): murD (Q5HQ09)
- Staphylococcus haemolyticus (strain JCSC1435): murD (Q4L5N4)
- Staphylococcus saprophyticus subsp. saprophyticus (strain ATCC 15305 / DSM 20229 / NCIMB 8711 / NCTC 7292 / S-41): murD (Q49WW5)
- Streptococcus agalactiae serotype III (strain NEM316): murD (Q8E6P1)
- Streptococcus agalactiae serotype Ia (strain ATCC 27591 / A909 / CDC SS700): murD (Q3K2P4)
- Streptococcus agalactiae serotype V (strain ATCC BAA-611 / 2603 V/R): murD (Q8E186)
- Streptococcus equi subsp. zooepidemicus (strain MGCS10565): murD (B4U1U3)
- Streptococcus gordonii (strain Challis / ATCC 35105 / BCRC 15272 / CH1 / DL1 / V288): murD (A8AW14)
- Streptococcus mutans serotype c (strain ATCC 700610 / UA159): murD (Q8DVE3)
- Streptococcus pneumoniae (strain 70585): murD (C1C648)
- Streptococcus pneumoniae (strain ATCC 700669 / Spain 23F-1): murD (B8ZMZ6)
- Streptococcus pneumoniae (strain ATCC BAA-255 / R6): murD (Q8DQM2)
- Streptococcus pneumoniae (strain CGSP14): murD (B2IN76)
- Streptococcus pneumoniae (strain Hungary19A-6): murD (B1IAM3)
- Streptococcus pneumoniae (strain JJA): murD (C1CD51)
- Streptococcus pneumoniae (strain P1031): murD (C1CJF2)
- Streptococcus pneumoniae (strain Taiwan19F-14): murD (C1CQG4)
- Streptococcus pneumoniae serotype 19F (strain G54): murD (B5E2Z8)
- Streptococcus pneumoniae serotype 2 (strain D39 / NCTC 7466): murD (Q04LK1)
- Streptococcus pneumoniae serotype 4 (strain ATCC BAA-334 / TIGR4): murD (Q97RU8)
- Streptococcus pyogenes: murD (P0C0D7)
- Streptococcus pyogenes serotype M1: murD (P0C0D8)
- Streptococcus pyogenes serotype M12 (strain MGAS2096): murD (Q1JAT4)
- Streptococcus pyogenes serotype M12 (strain MGAS9429): murD (Q1JKY4)
- Streptococcus pyogenes serotype M18 (strain MGAS8232): murD (Q8P063)
- Streptococcus pyogenes serotype M2 (strain MGAS10270): murD (Q1JG10)
- Streptococcus pyogenes serotype M28 (strain MGAS6180): murD (Q48SK8)
- Streptococcus pyogenes serotype M3 (strain ATCC BAA-595 / MGAS315): murD (P0DC52)
- Streptococcus pyogenes serotype M3 (strain SSI-1): murD (P0DC53)
- Streptococcus pyogenes serotype M4 (strain MGAS10750): murD (Q1J5S5)
- Streptococcus pyogenes serotype M49 (strain NZ131): murD (B5XMA3)
- Streptococcus pyogenes serotype M5 (strain Manfredo): murD (A2RDK9)
- Streptococcus pyogenes serotype M6 (strain ATCC BAA-946 / MGAS10394): murD (Q5XB04)
- Streptococcus sanguinis (strain SK36): murD (A3CLN5)
- Streptococcus suis (strain 05ZYH33): murD (A4VTK3)
- Streptococcus suis (strain 98HAH33): murD (A4VZT8)
- Streptococcus thermophilus (strain ATCC BAA-250 / LMG 18311): murD (Q5M4Y2)
- Streptococcus thermophilus (strain ATCC BAA-491 / LMD-9): murD (Q03L98)
- Streptococcus thermophilus (strain CNRZ 1066): murD (Q5M0D5)
- Streptococcus uberis (strain ATCC BAA-854 / 0140J): murD (B9DUV7)
- Streptomyces avermitilis (strain ATCC 31267 / DSM 46492 / JCM 5070 / NBRC 14893 / NCIMB 12804 / NRRL 8165 / MA-4680): murD (Q82AD8)
- Streptomyces coelicolor (strain ATCC BAA-471 / A3(2) / M145): murD (Q9S2W9)
- Symbiobacterium thermophilum (strain DSM 24528 / JCM 14929 / IAM 14863 / T): murD (Q67QM7)
- Synechococcus elongatus (strain ATCC 33912 / PCC 7942 / FACHB-805) (Anacystis nidulans R2): murD (Q31MM2)
- Synechococcus sp. (strain ATCC 27144 / PCC 6301 / SAUG 1402/1) (Anacystis nidulans): murD (Q5MZA8)
- Synechococcus sp. (strain CC9605): murD (Q3AHP0)
- Synechococcus sp. (strain CC9902): murD (Q3AZI5)
- Synechococcus sp. (strain JA-2-3B'a(2-13)) (Cyanobacteria bacterium Yellowstone B-Prime): murD (Q2JHP5)
- Synechococcus sp. (strain JA-3-3Ab) (Cyanobacteria bacterium Yellowstone A-Prime): murD (Q2JVR9)
- Synechocystis sp. (strain ATCC 27184 / PCC 6803 / Kazusa): murD (P73668)
- Syntrophotalea carbinolica (strain DSM 2380 / NBRC 103641 / GraBd1) (Pelobacter carbinolicus): murD (Q3A2G4)
- Syntrophus aciditrophicus (strain SB): murD (Q2LR50)
- Teredinibacter turnerae (strain ATCC 39867 / T7901): murD (C5BP36)
- Thermoanaerobacter pseudethanolicus (strain ATCC 33223 / 39E) (Clostridium thermohydrosulfuricum): murD (B0K8K5)
- Thermoanaerobacter sp. (strain X514): murD (B0K3H2)
- Thermobifida fusca (strain YX): murD (Q47QX1)
- Thermosipho africanus (strain TCF52B): murD (B7IFU5)
- Thermosipho melanesiensis (strain DSM 12029 / CIP 104789 / BI429): murD (A6LJK7)
- Thermosynechococcus vestitus (strain NIES-2133 / IAM M-273 / BP-1): murD (Q8DMN8)
- Thermotoga maritima (strain ATCC 43589 / DSM 3109 / JCM 10099 / NBRC 100826 / MSB8): murD (Q9WY76)
- Thermotoga neapolitana (strain ATCC 49049 / DSM 4359 / NBRC 107923 / NS-E): murD (B9K6P5)
- Thermotoga petrophila (strain ATCC BAA-488 / DSM 13995 / JCM 10881 / RKU-1): murD (A5IKI7)
- Thermotoga sp. (strain RQ2): murD (B1L9R9)
- Thermus thermophilus (strain ATCC 27634 / DSM 579 / HB8): murD (Q5SJD2)
- Thermus thermophilus (strain ATCC BAA-163 / DSM 7039 / HB27): murD (Q72JQ1)
- Thiobacillus denitrificans (strain ATCC 25259 / T1): murD (Q3SMH5)
- Treponema pallidum (strain DSM 117211 / Nichols): murD (O83873)
- Trichlorobacter lovleyi (strain ATCC BAA-1151 / DSM 17278 / SZ) (Geobacter lovleyi): murD (B3E3Y4)
- Trichodesmium erythraeum (strain IMS101): murD (Q10WA5)
- Trichormus variabilis (strain ATCC 29413 / PCC 7937) (Anabaena variabilis): murD (Q3MF19)
- Tropheryma whipplei (strain TW08/27) (Whipple's bacillus): murD (Q83HK0)
- Tropheryma whipplei (strain Twist) (Whipple's bacillus): murD (Q83GN2)
- Vibrio atlanticus (strain LGP32) (Vibrio splendidus (strain Mel32)): murD (B7VJ01)
- Vibrio campbellii (strain ATCC BAA-1116): murD (A7MXR3)
- Vibrio cholerae serotype O1 (strain ATCC 39315 / El Tor Inaba N16961): murD (Q9KPG5)
- Vibrio cholerae serotype O1 (strain ATCC 39541 / Classical Ogawa 395 / O395): murD (A5F5N1)
- Vibrio parahaemolyticus serotype O3:K6 (strain RIMD 2210633): murD (Q87SG6)
- Vibrio vulnificus (strain CMCP6): murD (Q8DEK8)
- Vibrio vulnificus (strain YJ016): murD (Q7MNV3)
- Wigglesworthia glossinidia brevipalpis: murD (Q8D2Z4)
- Wolbachia pipientis wMel: murD (Q73GT3)
- Wolbachia sp. subsp. Brugia malayi (strain TRS): murD (Q5GSC8)
- Yersinia pestis: murD (Q8ZIF1)
- Yersinia pestis bv. Antiqua (strain Antiqua): murD (Q1C212)
- Yersinia pestis bv. Antiqua (strain Nepal516): murD (Q1CMM9)
- Yersinia pseudotuberculosis serotype I (strain IP32953): murD (Q66EK7)
- Zymomonas mobilis subsp. mobilis (strain ATCC 31821 / ZM4 / CP4): murD (Q5NPA7)
